Left side:
- (2R)-heptan-2-amine [(2R)-heptan-2-aminium]: CHEBI:195503; formula C7H18N, charge 1; SMILES CCCCC[C@@H](C)[NH3+]
- NAD(+) [NAD(1−)]: CHEBI:57540; formula C21H26N7O14P2, charge -1; SMILES NC(=O)c1ccc[n+]([C@@H]2O[C@H](COP(=O)([O-])OP(=O)([O-])OC[C@H]3O[C@@H](n4cnc5c(N)ncnc54)[C@H](O)[C@@H]3O)[C@@H](O)[C@H]2O)c1
- H2O [water]: CHEBI:15377; formula H2O, charge 0; SMILES O
Right side:
- heptan-2-one: CHEBI:5672; formula C7H14O, charge 0; SMILES CCCCCC(C)=O
- NH4(+) [ammonium]: CHEBI:28938; formula H4N, charge 1; SMILES [NH4+]
- NADH [NADH(2−)]: CHEBI:57945; formula C21H27N7O14P2, charge -2; SMILES NC(=O)C1=CN([C@@H]2O[C@H](COP(=O)([O-])OP(=O)([O-])OC[C@H]3O[C@@H](n4cnc5c(N)ncnc54)[C@H](O)[C@@H]3O)[C@@H](O)[C@H]2O)C=CC1
- H(+) [hydron]: CHEBI:15378; formula H, charge 1; SMILES [H+]
Reaction SMILES (left to right): CCCCC[C@@H](C)[NH3+].NC(=O)C1=CC=C[N+]([C@@H]2O[C@H](COP(=O)([O-])OP(=O)([O-])OC[C@H]3O[C@@H](N4C=NC5=C4N=CN=C5N)[C@H](O)[C@@H]3O)[C@@H](O)[C@H]2O)=C1.[H]O[H]>>CCCCCC(C)=O.[H][N+]([H])([H])[H].NC(=O)C1=CN([C@@H]2O[C@H](COP(=O)([O-])OP(=O)([O-])OC[C@H]3O[C@@H](N4C=NC5=C4N=CN=C5N)[C@H](O)[C@@H]3O)[C@@H](O)[C@H]2O)C=CC1.[H+]
Status: approved, chemically balanced.

Enzymes curated in Swiss-Prot (1 proteins, 1 organisms):
- Streptomyces virginiae (Streptomyces cinnamonensis): ADK75_29445, Amine dehydrogenase (A0A0L8M630; experimental)

These participants make up RHEA:77031: (2R)-heptan-2-amine + NAD(+) + H2O = heptan-2-one + NH4(+) + NADH + H(+)
Comment: Published in: Itoh, N., Yachi, C. and Kudome, T. Determining a novel NAD+-dependent amine dehydrogenase with a broad substrate range from Streptomyces virginiae IFO 12827: purification and characterization. Journal of Molecular Catalysis B: Enzymatic 10 (2000) 281–290. DOI:10.1016/S1381-1177(00)00111-9
